# Mpro inhibitor 13b
Type: synthetic organic

Targets:
1. cathepsin L [CTSL] (inhibitor, inhibition; pKi 6.5; human; PMID 38630165)
2. CoV 3C-like (main) protease (inhibitor, inhibition; pIC50 6.9; sars-cov-2; PMID 36179320)